Curated chemical-gene interactions, Comparative Toxicogenomics Database (part 1 of 3)
Organism: Rattus norvegicus

The compound affects the expression of mRNA:
- A2m, Abhd14b, Acaa2, Acmsd, Aco1, Acot2, Acox1, Acy3, Adss2, Agpat2, Agxt, Agxt2, Aldh1l1, Anp32e, Anxa2, Apcs, Apmap, Apoa2, Apobec1, Aqp3, Arl6ip1, Atp1a1, Avpr1a, Baat, Bhlhe41, Bin3, Bmp1, Btg2, Cap2, Cbx3, Ccnd1, Ccng1, Cd14, Cdc16, Cdo1, Ceacam1, Ces1d, Chp1, Chrna2, Clp1, Cmpk1, Col1a1, Col1a2, Col3a1, Col4a1, Col4a5, Copg1, Cox8a, Cpt2, Cr1l, Crip2, Cs, Ctdsp1, Ctnnb1, Cxcl12, Cyb5a, Cyb5r3, Cyp1a2, Cyp27a1, CYP2C37, Cyp2d4, Cyp4a3, Cyp4f6, Dars1, Dcxr, Ddost, Ddx10, Ddx39a, Decr2, Dhdds, Dhrs3, Dhrs4, Dld, Dnaja1, Dpp4, Dpys, Echdc2, Eci1, Eci3, Eif2ak3, Eif3f, Eif4a2, Epb41l1, Esm1, Etfa, Ethe1, Ets2, Ewsr1, Fabp4, Fabp5, Fabp7, Fat1, Fbp1, Fbxo6, Fdps, Fkbp3, Fmo3, Gabarapl2, Gcdh, Gchfr, Gckr, Gls2, Gnai1, Grpel1, Gstm2, Gstm3, Gsto1, Gtf2h3, Hacl1, Hist1h2bq, Hnrnpk, Hsd17b11, Hsd17b6, Htra1, Ifrd1, Igfals, Irf1, Kpna2, Larp1, Lcat, Lipa, Lmbrd1, Lrp1, Lrpprc, Man1a1, Mapre1, Mbl2, Mcee, Mcfd2, Mdh1, Mlc1, Morf4l2, Mrfap1, Mrpl3, Myd88, Myo1b, Nagk, Nat1, Nucleolin, Ndrg2, Ndufb3, Ndufs1, Ndufs7, Nedd8, Niban1, Nolc1, Npm1, Nr1h4, Ola1, Pck2 (PMID 17602206)
- Pdia3, Pef1, Pemt, Pex11a, Pfkfb1, Pgm1, Phyh, Pink1, Plau, Plekhb1, Plp2, Pola2, Pou3f3, Ppid, Ppp1cc, Ppp2ca, Prdx5, Prxl2a, Psmb7, Ptms, Ptprf, Pttg1ip, Qdpr, Mak16, Rbm3, Rdh7, Rem2, Retsat, Rexo2, Rgs19, Rhbdd2, Rpl13a, Rpl22, Rpl22l1, Rpl23, Rpl23a, Rpl31, Rpl5, Rps20, Rps27a, Rpsa, RT1-S3, S1pr1, Scd, Sdc2, Sdha, Sec14l2, Sema6d, Serp1, Set, Sigmar1, Sirt5, Slc10a1, Slc20a1, Slc25a10, Slc25a5, Slc38a10, Slc50a1, Slc6a13, Slc6a9, Slco1a4, Slco2b1, Smarca4, Smpd1, Soat1, Spg21, Srek1, Srsf2, Ssb, Ssu72, SULT1C1, Tefm, Tfpi, Tgif1, Thbs1, Thoc1, Thrsp, Tm9sf1, Tmbim1, Tmed9, Tmem14c, Tmsb4x, Tmt1b, Tnfrsf12a, Tomm20, Tp53, Trmt61a, Txn1, Tysnd1, Ugp2, Unc5b, Uqcrh, Utp3, Vim, Wars1, Wdr12, Wdr3, Zfp622, Zmiz2 (PMID 17602206)

The compound results in decreased expression of mRNA:
- Acmsd, Dusp1, Fgfr4, Hsd11b1, Kcnn2, Tsc22d1 (PMID 15833021)
- Abcb1b, Ccng1, Mgmt (PMID 17602206)
- Cyp2c11 (PMID 15788368)
- Jun (PMID 8453714)

The compound results in increased expression of mRNA:
- Cyp2b1, Cyp2b2, Cyp3a2, Cyp3a23-3a1 (PMID 15788368)
- Acox1, Cyp4a1 (PMID 15670589)
- Cyp4a2, Cyp4a3 (PMID 10772642)
- Aldh1a1 (PMID 17602206)

The compound results in increased expression of protein:
- Ppara, Rxra (PMID 15670589)
- Slco1a1 (PMID 15908472)

The compound results in decreased expression of protein:
- Abcc2 (PMID 15908472)

The compound results in increased activity of protein:
- Acox1 (PMID 10630566)

The compound affects the expression of mRNA alternative form:
- Ppara (PMID 23825665)

The compound binds to protein:
- Pparg (PMID 35752307)

Interactions in context:
- [Diethylnitrosamine co-treated with the compound] affects the expression of ABCB11 mRNA (PMID 17602206)
- [Diethylnitrosamine co-treated with the compound] affects the expression of ABCB4 mRNA (PMID 17602206)
- [Diethylnitrosamine co-treated with the compound] affects the expression of ABCC5 mRNA (PMID 17602206)
- [Diethylnitrosamine co-treated with the compound] affects the expression of ABCC6 mRNA (PMID 17602206)
- [Diethylnitrosamine co-treated with the compound] affects the expression of ABCD1 mRNA (PMID 17602206)
- [Diethylnitrosamine co-treated with the compound] affects the expression of ABCF2 mRNA (PMID 17602206)
- [Diethylnitrosamine co-treated with the compound] affects the expression of ABCG1 mRNA (PMID 17602206)
- [Diethylnitrosamine co-treated with the compound] affects the expression of ABCG5 mRNA (PMID 17602206)
- [Diethylnitrosamine co-treated with the compound] affects the expression of ACADM mRNA (PMID 17602206)
- [the compound co-treated with Diethylnitrosamine] results in decreased expression of ACMSD mRNA (PMID 15833021)
- [Diethylnitrosamine co-treated with the compound] affects the expression of ACOT2 mRNA (PMID 17602206)
- [Diethylnitrosamine co-treated with the compound] affects the expression of ACOT7 mRNA (PMID 17602206)
- [Diethylnitrosamine co-treated with the compound] affects the expression of ACOX1 mRNA (PMID 17602206)
- [Diethylnitrosamine co-treated with the compound] affects the expression of ACOX2 mRNA (PMID 17602206)
- [Diethylnitrosamine co-treated with the compound] affects the expression of ACP3 mRNA (PMID 17602206)
- [Diethylnitrosamine co-treated with the compound] affects the expression of ACTR10 mRNA (PMID 17602206)
- [Diethylnitrosamine co-treated with the compound] affects the expression of ADAMTSL4 mRNA (PMID 17602206)
- [Diethylnitrosamine co-treated with the compound] affects the expression of ADH1 mRNA (PMID 17602206)
- [Diethylnitrosamine co-treated with the compound] affects the expression of ADK mRNA (PMID 17602206)
- [Diethylnitrosamine co-treated with the compound] affects the expression of ADSL mRNA (PMID 17602206)
- [Diethylnitrosamine co-treated with the compound] affects the expression of AGT mRNA (PMID 17602206)
- [Diethylnitrosamine co-treated with the compound] affects the expression of AGTR1A mRNA (PMID 17602206)
- [Diethylnitrosamine co-treated with the compound] affects the expression of AGTRAP mRNA (PMID 17602206)
- [sudan III binds to AHR protein] inhibits the reaction [[the compound binds to PPARA protein] which results in decreased activity of CYP2C11 protein] (PMID 15788368)
- [sudan III binds to AHR protein] inhibits the reaction [[the compound binds to PPARA protein] which results in decreased expression of CYP2C11 mRNA] (PMID 15788368)
- [sudan III binds to AHR protein] inhibits the reaction [[the compound binds to PPARA protein] which results in decreased expression of CYP2C11 protein] (PMID 15788368)
- [sudan III binds to AHR protein] inhibits the reaction [[the compound binds to PPARA protein] which results in increased activity of CYP2B1 protein] (PMID 15788368)
- [sudan III binds to AHR protein] inhibits the reaction [[the compound binds to PPARA protein] which results in increased activity of CYP2B2 protein] (PMID 15788368)
- [sudan III binds to AHR protein] inhibits the reaction [[the compound binds to PPARA protein] which results in increased activity of CYP3A23-3A1 protein] (PMID 15788368)
- [sudan III binds to AHR protein] inhibits the reaction [[the compound binds to PPARA protein] which results in increased activity of CYP3A2 protein] (PMID 15788368)
- [sudan III binds to AHR protein] inhibits the reaction [[the compound binds to PPARA protein] which results in increased expression of CYP2B1 mRNA] (PMID 15788368)
- [sudan III binds to AHR protein] inhibits the reaction [[the compound binds to PPARA protein] which results in increased expression of CYP2B1 protein] (PMID 15788368)
- [sudan III binds to AHR protein] inhibits the reaction [[the compound binds to PPARA protein] which results in increased expression of CYP2B2 mRNA] (PMID 15788368)
- [sudan III binds to AHR protein] inhibits the reaction [[the compound binds to PPARA protein] which results in increased expression of CYP2B2 protein] (PMID 15788368)
- [sudan III binds to AHR protein] inhibits the reaction [[the compound binds to PPARA protein] which results in increased expression of CYP3A23-3A1 mRNA] (PMID 15788368)
- [sudan III binds to AHR protein] inhibits the reaction [[the compound binds to PPARA protein] which results in increased expression of CYP3A23-3A1 protein] (PMID 15788368)
- [sudan III binds to AHR protein] inhibits the reaction [[the compound binds to PPARA protein] which results in increased expression of CYP3A2 mRNA] (PMID 15788368)
- [sudan III binds to AHR protein] inhibits the reaction [[the compound binds to PPARA protein] which results in increased expression of CYP3A2 protein] (PMID 15788368)
- [Diethylnitrosamine co-treated with the compound] affects the expression of AKR1A1 mRNA (PMID 17602206)
- [Diethylnitrosamine co-treated with the compound] affects the expression of ALDH18A1 mRNA (PMID 17602206)
- [Diethylnitrosamine co-treated with the compound] affects the expression of ALDOA mRNA (PMID 17602206)
- [Diethylnitrosamine co-treated with the compound] affects the expression of ALPL mRNA (PMID 17602206)
- [Diethylnitrosamine co-treated with the compound] affects the expression of AMY1 mRNA (PMID 17602206)
- [Diethylnitrosamine co-treated with the compound] affects the expression of ANG mRNA (PMID 17602206)
- [Diethylnitrosamine co-treated with the compound] affects the expression of ANGPTL4 mRNA (PMID 17602206)
- [Diethylnitrosamine co-treated with the compound] affects the expression of ANP32B mRNA (PMID 17602206)
- [Diethylnitrosamine co-treated with the compound] affects the expression of APEX1 mRNA (PMID 17602206)
- [Diethylnitrosamine co-treated with the compound] affects the expression of APH1B mRNA (PMID 17602206)
- [the compound co-treated with Ethanolamine] results in decreased secretion of APOB protein alternative form (PMID 8944747)
- [the compound co-treated with Ethanolamine] results in decreased secretion of APOE protein (PMID 8944747)
- [Diethylnitrosamine co-treated with the compound] affects the expression of APOL3 mRNA (PMID 17602206)
- [Diethylnitrosamine co-treated with the compound] affects the expression of APP mRNA (PMID 17602206)
- [Diethylnitrosamine co-treated with the compound] affects the expression of APRT mRNA (PMID 17602206)
- [Diethylnitrosamine co-treated with the compound] affects the expression of ASRGL1 mRNA (PMID 17602206)
- [Diethylnitrosamine co-treated with the compound] affects the expression of ATF4 mRNA (PMID 17602206)
- [Diethylnitrosamine co-treated with the compound] affects the expression of ATF5 mRNA (PMID 17602206)
- [Diethylnitrosamine co-treated with the compound] affects the expression of ATIC mRNA (PMID 17602206)
- [Diethylnitrosamine co-treated with the compound] affects the expression of ATL2 mRNA (PMID 17602206)
- [Diethylnitrosamine co-treated with the compound] affects the expression of ATP13A1 mRNA (PMID 17602206)
- [Diethylnitrosamine co-treated with the compound] affects the expression of ATP1A1 mRNA (PMID 17602206)
- [Diethylnitrosamine co-treated with the compound] affects the expression of ATP1B1 mRNA (PMID 17602206)
- [Diethylnitrosamine co-treated with the compound] affects the expression of ATP2C1 mRNA (PMID 17602206)
- [Diethylnitrosamine co-treated with the compound] affects the expression of ATP5PO mRNA (PMID 17602206)
- [Diethylnitrosamine co-treated with the compound] affects the expression of ATP6V1C2 mRNA (PMID 17602206)
- [Diethylnitrosamine co-treated with the compound] affects the expression of ATP6V1D mRNA (PMID 17602206)
- [Diethylnitrosamine co-treated with the compound] affects the expression of ATXN10 mRNA (PMID 17602206)
- [Diethylnitrosamine co-treated with the compound] affects the expression of BANF1 mRNA (PMID 17602206)
- [Diethylnitrosamine co-treated with the compound] affects the expression of BCAT2 mRNA (PMID 17602206)
- [Diethylnitrosamine co-treated with the compound] affects the expression of BCKDK mRNA (PMID 17602206)
- [Diethylnitrosamine co-treated with the compound] affects the expression of BCS1L mRNA (PMID 17602206)
- [Diethylnitrosamine co-treated with the compound] affects the expression of BDH2 mRNA (PMID 17602206)
- [Diethylnitrosamine co-treated with the compound] affects the expression of BLOC1S2 mRNA (PMID 17602206)
- [Diethylnitrosamine co-treated with the compound] affects the expression of BLTP1 mRNA (PMID 17602206)
- [Diethylnitrosamine co-treated with the compound] affects the expression of BMP1 mRNA (PMID 17602206)
- [Diethylnitrosamine co-treated with the compound] affects the expression of BMP2 mRNA (PMID 17602206)
- [Diethylnitrosamine co-treated with the compound] affects the expression of BPHL mRNA (PMID 17602206)
- [Diethylnitrosamine co-treated with the compound] affects the expression of BTF3 mRNA (PMID 17602206)
- [Diethylnitrosamine co-treated with the compound] affects the expression of C1GALT1 mRNA (PMID 17602206)
- [Diethylnitrosamine co-treated with the compound] affects the expression of C7H19ORF25 mRNA (PMID 17602206)
- [Diethylnitrosamine co-treated with the compound] affects the expression of CAD mRNA (PMID 17602206)
- [Diethylnitrosamine co-treated with the compound] affects the expression of CALM2 mRNA (PMID 17602206)
- [Diethylnitrosamine co-treated with the compound] affects the expression of CALR mRNA (PMID 17602206)
- [Diethylnitrosamine co-treated with the compound] affects the expression of CAPN10 mRNA (PMID 17602206)
- [Diethylnitrosamine co-treated with the compound] affects the expression of CASP12 mRNA (PMID 17602206)
- [Diethylnitrosamine co-treated with the compound] affects the expression of CASP4 mRNA (PMID 17602206)
- [Diethylnitrosamine co-treated with the compound] affects the expression of CBS mRNA (PMID 17602206)
- [Diethylnitrosamine co-treated with the compound] affects the expression of CBX6 mRNA (PMID 17602206)
- [Diethylnitrosamine co-treated with the compound] affects the expression of CCDC80 mRNA (PMID 17602206)
- [Diethylnitrosamine co-treated with the compound] affects the expression of CCL6 mRNA (PMID 17602206)
- [Diethylnitrosamine co-treated with the compound] affects the expression of CCNH mRNA (PMID 17602206)
- [Diethylnitrosamine co-treated with the compound] affects the expression of CCS mRNA (PMID 17602206)
- [Diethylnitrosamine co-treated with the compound] affects the expression of CCT2 mRNA (PMID 17602206)
- [Diethylnitrosamine co-treated with the compound] affects the expression of CCT3 mRNA (PMID 17602206)
- [Diethylnitrosamine co-treated with the compound] affects the expression of CD14 mRNA (PMID 17602206)
- [Diethylnitrosamine co-treated with the compound] affects the expression of CD46 mRNA (PMID 17602206)
- [Diethylnitrosamine co-treated with the compound] affects the expression of CD47 mRNA (PMID 17602206)
- [Diethylnitrosamine co-treated with the compound] affects the expression of CDC37 mRNA (PMID 17602206)
- [Diethylnitrosamine co-treated with the compound] affects the expression of CDK4 mRNA (PMID 17602206)
- [Diethylnitrosamine co-treated with the compound] affects the expression of CDKN1B mRNA (PMID 17602206)
- [Diethylnitrosamine co-treated with the compound] affects the expression of CDKN2A mRNA (PMID 17602206)
- [Diethylnitrosamine co-treated with the compound] affects the expression of CES1 mRNA (PMID 17602206)
- [Diethylnitrosamine co-treated with the compound] affects the expression of CHCHD3 mRNA (PMID 17602206)
- [Diethylnitrosamine co-treated with the compound] affects the expression of CHCHD6 mRNA (PMID 17602206)
- [Diethylnitrosamine co-treated with the compound] affects the expression of CHERP mRNA (PMID 17602206)
- [Diethylnitrosamine co-treated with the compound] affects the expression of CHES1 mRNA (PMID 17602206)
- [Diethylnitrosamine co-treated with the compound] affects the expression of CLDN1 mRNA (PMID 17602206)
- [Diethylnitrosamine co-treated with the compound] affects the expression of CLNS1A mRNA (PMID 17602206)
- [Diethylnitrosamine co-treated with the compound] affects the expression of CLYBL mRNA (PMID 17602206)
- [Diethylnitrosamine co-treated with the compound] affects the expression of COL18A1 mRNA (PMID 17602206)
- [Diethylnitrosamine co-treated with the compound] affects the expression of COQ8A mRNA (PMID 17602206)
- [Diethylnitrosamine co-treated with the compound] affects the expression of COX7A2 mRNA (PMID 17602206)
- [Diethylnitrosamine co-treated with the compound] affects the expression of CPEB2 mRNA (PMID 17602206)
- [Diethylnitrosamine co-treated with the compound] affects the expression of CPEB4 mRNA (PMID 17602206)
- [Diethylnitrosamine co-treated with the compound] affects the expression of CPNE8 mRNA (PMID 17602206)
- [Diethylnitrosamine co-treated with the compound] affects the expression of CPSF3 mRNA (PMID 17602206)
- [Diethylnitrosamine co-treated with the compound] affects the expression of CREG mRNA (PMID 17602206)
- [Diethylnitrosamine co-treated with the compound] affects the expression of CRELD2 mRNA (PMID 17602206)
- [Diethylnitrosamine co-treated with the compound] affects the expression of CROT mRNA (PMID 17602206)
- [Diethylnitrosamine co-treated with the compound] affects the expression of CRP mRNA (PMID 17602206)
- [Diethylnitrosamine co-treated with the compound] affects the expression of CTSB mRNA (PMID 17602206)
- [Diethylnitrosamine co-treated with the compound] affects the expression of CTSC mRNA (PMID 17602206)
- [Diethylnitrosamine co-treated with the compound] affects the expression of CUTA mRNA (PMID 17602206)
- [Diethylnitrosamine co-treated with the compound] affects the expression of CXCL12 mRNA (PMID 17602206)
- [Diethylnitrosamine co-treated with the compound] affects the expression of CYP17A1 mRNA (PMID 17602206)
- the compound results in increased expression of and results in increased activity of CYP2B1 protein (PMID 15788368)
- the compound results in increased expression of and results in increased activity of CYP2B2 protein (PMID 15788368)
- [Diethylnitrosamine co-treated with the compound] affects the expression of CYP2C mRNA (PMID 17602206)
- the compound results in decreased expression of and results in decreased activity of CYP2C11 protein (PMID 15788368)
- [Diethylnitrosamine co-treated with the compound] affects the expression of CYP2C23 mRNA (PMID 17602206)
- [Diethylnitrosamine co-treated with the compound] affects the expression of CYP3A13 mRNA (PMID 17602206)
- the compound results in increased expression of and results in increased activity of CYP3A2 protein (PMID 15788368)
- the compound results in increased expression of and results in increased activity of CYP3A23-3A1 protein (PMID 15788368)
- [Diethylnitrosamine co-treated with the compound] affects the expression of CYP3A23-3A1 mRNA (PMID 17602206)
- the compound results in increased expression of and results in increased activity of CYP4A1 protein (PMID 15946133)
- [Diethylnitrosamine co-treated with the compound] affects the expression of CYP4F2 mRNA (PMID 17602206)
- [Diethylnitrosamine co-treated with the compound] affects the expression of CYP4F5 mRNA (PMID 17602206)
- [Diethylnitrosamine co-treated with the compound] affects the expression of DAO mRNA (PMID 17602206)
- [Diethylnitrosamine co-treated with the compound] affects the expression of DBI mRNA (PMID 17602206)
- [Diethylnitrosamine co-treated with the compound] affects the expression of DCAKD mRNA (PMID 17602206)
- [Diethylnitrosamine co-treated with the compound] affects the expression of DCTPP1 mRNA (PMID 17602206)
- [Diethylnitrosamine co-treated with the compound] affects the expression of DDB1 mRNA (PMID 17602206)
- [Diethylnitrosamine co-treated with the compound] affects the expression of DDX21 mRNA (PMID 17602206)
- [Diethylnitrosamine co-treated with the compound] affects the expression of DDX24 mRNA (PMID 17602206)
- [Diethylnitrosamine co-treated with the compound] affects the expression of DDX56 mRNA (PMID 17602206)
- [Diethylnitrosamine co-treated with the compound] affects the expression of DHODH mRNA (PMID 17602206)
- [Diethylnitrosamine co-treated with the compound] affects the expression of DIABLO mRNA (PMID 17602206)
- [Diethylnitrosamine co-treated with the compound] affects the expression of DIO1 mRNA (PMID 17602206)
- [Diethylnitrosamine co-treated with the compound] affects the expression of DMGDH mRNA (PMID 17602206)
- [Diethylnitrosamine co-treated with the compound] affects the expression of DNAJA1 mRNA (PMID 17602206)
- [Diethylnitrosamine co-treated with the compound] affects the expression of DNPH1 mRNA (PMID 17602206)
- [Diethylnitrosamine co-treated with the compound] affects the expression of DPP4 mRNA (PMID 17602206)
- [Diethylnitrosamine co-treated with the compound] affects the expression of DPT mRNA (PMID 17602206)
- [Diethylnitrosamine co-treated with the compound] affects the expression of DPY30 mRNA (PMID 17602206)
- [Diethylnitrosamine co-treated with the compound] affects the expression of DPYD mRNA (PMID 17602206)
- [Diethylnitrosamine co-treated with the compound] affects the expression of DPYS mRNA (PMID 17602206)
- [the compound co-treated with Diethylnitrosamine] results in decreased expression of DUSP1 mRNA (PMID 15833021)

Compound: Clofibric Acid (MeSH D002995)
